MNXR177483: RXN-9495.c

Reaction: versicolorin A + NADP(+) = NADPH + versicolorin B
Not balanced or not checked.
Compounds:
- versicolorin A (MNXM13255; chebi:77976), C18H9O7, charge -1, SMILES O=C1C2=CC3=C(C(O)=C2C(=O)C2=C1C=C([O-])C=C2O)[C@@H]1C=CO[C@@H]1O3
- NADP(+) (MNXM5; chebi:58349), C21H25N7O17P3, charge -3, SMILES NC(=O)C1=CC=C[N+]([C@@H]2O[C@H](COP(=O)([O-])OP(=O)([O-])OC[C@H]3O[C@@H](N4C=NC5=C4N=CN=C5N)[C@H](OP(=O)([O-])[O-])[C@@H]3O)[C@@H](O)[C@H]2O)=C1
- NADPH (MNXM738702; chebi:57783), C21H26N7O17P3, charge -4, SMILES NC(=O)C1=CN([C@@H]2O[C@H](COP(=O)([O-])OP(=O)([O-])OC[C@H]3O[C@@H](N4C=NC5=C4N=CN=C5N)[C@H](OP(=O)([O-])[O-])[C@@H]3O)[C@@H](O)[C@H]2O)C=CC1
- versicolorin B (MNXM9227; chebi:77951), C18H11O7, charge -1, SMILES O=C1C2=CC3=C(C(O)=C2C(=O)C2=C1C=C([O-])C=C2O)[C@@H]1CCO[C@@H]1O3

The same reaction in each source database:
- ModelSEED rxn25622 (RXN-9495.c): NADPH + Versicolorin C = NADP + 4 H+ + anthra[2,3-b]furo[3,2-d]furan-5,10-dione, 3a,12a-dihydro-4,6,8-trihydroxy-, (3aS-cis)-
- ModelSEED rxn25623 (RXN-9495.v): NADPH + Versicolorin C = NADP + 4 H+ + anthra[2,3-b]furo[3,2-d]furan-5,10-dione, 3a,12a-dihydro-4,6,8-trihydroxy-, (3aS-cis)-
